Organism: Mus musculus

Ligands in cell-cell communication lists:
- A0A140T8W1: listed by OmniPath ligrecextra
- A2ACT7: listed by OmniPath ligrecextra
- A7E1W8: listed by OmniPath ligrecextra; PMID 34328657
- B1AVK5: listed by OmniPath ligrecextra; stimulation
- Col14a1 (Collagen alpha-1(XIV) chain): listed by OmniPath ligrecextra; PMID 8986622, 16189514
- Col1a1 (Collagen alpha-1(I) chain): listed by OmniPath ligrecextra; stimulation; PMID 1730778, 16189514
- Col1a2 (Collagen alpha-2(I) chain): listed by OmniPath ligrecextra; stimulation; PMID 1730778
- Col2a1 (Collagen alpha-1(II) chain): listed by OmniPath ligrecextra; stimulation
- Col4a1 (Collagen alpha-1(IV) chain): listed by OmniPath ligrecextra; stimulation
- Col4a2 (Collagen alpha-2(IV) chain): listed by OmniPath ligrecextra; stimulation
- Col4a3 (Collagen alpha-3(IV) chain): listed by OmniPath ligrecextra
- Col4a4 (Collagen alpha-4(IV) chain): listed by OmniPath ligrecextra; stimulation
- Col6a1 (Collagen alpha-1(VI) chain): listed by OmniPath ligrecextra; stimulation
- Col6a6 (Collagen alpha-6(VI) chain): listed by OmniPath ligrecextra; stimulation
- D3YWD1: listed by OmniPath ligrecextra; stimulation
- D3Z4N2: listed by OmniPath ligrecextra; stimulation; PMID 16713569, 12377945, 8560266, 10657301, 21907263, 20146103, 20549562
- D3Z7D5: listed by OmniPath ligrecextra; stimulation
- E0CZC0: listed by OmniPath ligrecextra; PMID 10950950, 33961781
- F8VQJ3: listed by OmniPath ligrecextra; stimulation
- Fgf1 (Fibroblast growth factor 1): listed by OmniPath ligrecextra; PMID 29812912
- Fgf2 (Fibroblast growth factor 2): listed by OmniPath ligrecextra; PMID 7532176
- Fn1 (Fibronectin): listed by OmniPath ligrecextra; stimulation; PMID 1730778
- G3X995: listed by OmniPath ligrecextra
- G5E874: listed by OmniPath ligrecextra; stimulation
- G5E8A9: listed by OmniPath ligrecextra; PMID 11381077
- Has2 (Hyaluronan synthase 2): listed by OmniPath ligrecextra; stimulation; PMID 1694723
- Hbegf (Proheparin-binding EGF-like growth factor): listed by OmniPath ligrecextra; PMID 7532176, 33961781
- Hgf (Hepatocyte growth factor): listed by OmniPath ligrecextra; PMID 10037743, 26181364
- I7HJR1: listed by OmniPath ligrecextra
- Lama1 (Laminin subunit alpha-1): listed by OmniPath ligrecextra; stimulation
- Lama2 (Laminin subunit alpha-2): listed by OmniPath ligrecextra; stimulation
- Lama4 (Laminin subunit alpha-4): listed by OmniPath ligrecextra; stimulation
- Lama5 (Laminin subunit alpha-5): listed by OmniPath ligrecextra; stimulation; PMID 15256450
- Lamb1 (Laminin subunit beta-1): listed by OmniPath ligrecextra; stimulation
- Lamb2 (Laminin subunit beta-2): listed by OmniPath ligrecextra; stimulation
- Lamb3 (Laminin subunit beta-3): listed by OmniPath ligrecextra; stimulation
- Lamc3 (Laminin subunit gamma-3): listed by OmniPath ligrecextra; stimulation
- Lpl (Lipoprotein lipase): listed by OmniPath ligrecextra; PMID 32196115
- Mmp1a (Interstitial collagenase A): listed by OmniPath ligrecextra; PMID 11381077
- Mmp9 (Matrix metalloproteinase-9): listed by OmniPath ligrecextra; PMID 10652271, 17912438, 16189514
- Pkm (Pyruvate kinase PKM): listed by OmniPath ligrecextra; PMID 32196115
- Psen1 (Presenilin-1): listed by OmniPath ligrecextra; PMID 32196115
- Q3U5F6: listed by OmniPath ligrecextra; PMID 26124272, 11402070
- Q3UN27: listed by OmniPath ligrecextra; PMID 11825873, 16189514
- Q63ZW6: listed by OmniPath ligrecextra
- Tyrobp (TYRO protein tyrosine kinase-binding protein): listed by OmniPath ligrecextra
- Vim (Vimentin): listed by OmniPath ligrecextra; PMID 22216242

Receptor: A2APM2